Reaction: 3-deoxycapsidiol (MNXM10002) + NADP(+) (MNXM5) + H2O (WATER) = (+)-5-epi-aristolochene (MNXM1108021) + H(+) (MNXM1) + O2 (MNXM735438) + NADPH (MNXM738702)
Mass and charge balanced.

The same reaction in each source database:
- SABIO-RK: H+ + NADPH + O2 + 5-Epiaristolochene = H2O + NADP+ + 1-beta-Hydroxy-5-epiaristolochene
- ModelSEED: NADPH + O2 + H+ + 5-Epiaristolochene = H2O + NADP + 1beta-hydroxy-5-epiaristolochene

Names: 5-epiaristolochene 1-hydroxylase; RXN-4801.c; 5-epiaristolochene 1,3-dihydroxylase
EC numbers: 1.14.13.-; 1.14.14.149 (5-epiaristolochene 1,3-dihydroxylase)
Source identifiers: SABIO-RK 7084, ModelSEED rxn24012
MetaNetX MNXR151294
